EC 3.2.1.55: non-reducing end alpha-L-arabinofuranosidase (BRENDA) (part 17 of 17)
Reaction: hydrolysis of terminal non-reducing alpha-L-arabinofuranoside residues in alpha-L-arabinosides

Protein in Ustilago maydis BRFM1093: afu3 (A0A0D1BZQ4) (gene UM04309.1) [Siguier 2014]
Natural substrates and products in Ustilago maydis BRFM1093: L-arabinoxylan + H2O -> ? (the enzyme efficiently removes the alpha-L-arabinosyl substituents from arabinoxylan) [Siguier 2014]
Substrates and products in Ustilago maydis BRFM1093: 4-nitrophenyl alpha-L-arabinofuranoside + H2O -> 4-nitrophenol + L-arabinofuranose [Siguier 2014]

Protein in Chaetomium sp. CQ31: K7QK60 (gene CsAra) [Yan 2012]
Substrates and products in Chaetomium sp. CQ31: 4-nitrophenyl alpha-L-arabinofuranoside + H2O -> 4-nitrophenol + L-arabinofuranose [Yan 2012]; the enzyme shows strict substrate specificity for the alpha-L-arabinofuranosyl linkage [Yan 2012]

Protein in Bacillus sp. (in: Bacteria) BP-7: A0A0F6VYJ7 [Valls 2016]
Substrates and products in Bacillus sp. (in: Bacteria) BP-7: rye arabinoxylan + H2O -> L-arabinose + ? (preferred substrate) [Valls 2016]; wheat arabinoxylan + H2O -> L-arabinose + ? [Valls 2016]

Protein in Pseudothermotoga thermarum DSM 5069: Theth_1120 (F7YTI3) [Xie 2016]
Substrates and products in Pseudothermotoga thermarum DSM 5069: 4-nitrophenyl alpha-L-arabinofuranoside + H2O -> 4-nitrophenol + L-arabinose [Xie 2016]; ginsenoside Rc + H2O -> ginsenoside Rd + L-arabinofuranose [Xie 2016]

Protein in Saccharolobus solfataricus DSM 1617: lacS (P22498) [Choi 2018]
Substrates and products in Saccharolobus solfataricus DSM 1617: ginsenoside C-Mc + H2O -> ginsenoside C-K + alpha-L-arabinofuranose [Choi 2018]; ginsenoside Rc + H2O -> ginsenoside Rd + alpha-L-arabinofuranose [Choi 2018]

Protein in Fusarium oxysporum 12S: foaf2 (B6F261) [Maruta 2017]
Substrates and products in Fusarium oxysporum 12S: 4-nitrophenyl alpha-L-arabinofuranoside + H2O -> 4-nitrophenol + alpha-L-arabinofuranose [Maruta 2017]; gum arabic + H2O -> arabinose [Maruta 2017]

Protein in Streptomyces chartreusis JHA19: A0A0K2SQX3 (isolated from soil in Kagawa University, Japan) [Matsunaga 2015]
Substrates and products in Streptomyces chartreusis JHA19: 4-nitrophenyl alpha-L-arabinofuranoside + H2O -> 4-nitrophenol + L-arabinofuranose [Matsunaga 2015]; four genes in Streptomyces sp. JHA19 encode Galf-ases. One enzyme (beta-D-galactofuranosidase 2) is a Galf-specific hydrolase, that shows no activity with alpha-L-arabinofuranosides, while the other three (beta-D-galactofuranosidases 1, 3, and 4) are active as alpha-L-arabinofuranosidases (Araf-ases, EC 3.2.1.55) and also as beta-D-galactofuranosidases [Matsunaga 2015]

Protein in Streptomyces sp. JHA19 NRRL F-5140: A0A0K2SQZ9 (isolated from soil in Kagawa University, Japan) [Matsunaga 2015]
Substrates and products in Streptomyces sp. JHA19 NRRL F-5140: 4-nitrophenyl alpha-L-arabinofuranoside + H2O -> 4-nitrophenol + L-arabinofuranose [Matsunaga 2015]; four genes in Streptomyces sp. JHA19 encode Galf-ases. One enzyme (beta-D-galactofuranosidase 2) is a Galf-specific hydrolase, that shows no activity with alpha-L-arabinofuranosides, while the other three (beta-D-galactofuranosidases 1, 3, and 4) are active as alpha-L-arabinofuranosidases (Araf-ases, EC 3.2.1.55) and also as beta-D-galactofuranosidases [Matsunaga 2015]

Protein in Streptomyces viridochromogenes JHA19: A0A0K2SQX4 (isolated from soil in Kagawa University, Japan) [Matsunaga 2015]
Substrates and products in Streptomyces viridochromogenes JHA19: 4-nitrophenyl alpha-L-arabinofuranoside + H2O -> 4-nitrophenol + L-arabinofuranose [Matsunaga 2015]; four genes in Streptomyces sp. JHA19 encode Galf-ases. One enzyme (beta-D-galactofuranosidase 2) is a Galf-specific hydrolase, that shows no activity with alpha-L-arabinofuranosides, while the other three (beta-D-galactofuranosidases 1, 3, and 4) are active as alpha-L-arabinofuranosidases (Araf-ases, EC 3.2.1.55) and also as beta-D-galactofuranosidases [Matsunaga 2015]

Protein in Botrytis allii / Coniella diplodiella / Gloeosporium kaki: studied in [Uesaka 1978]
Substrates and products in Botrytis allii / Coniella diplodiella / Gloeosporium kaki: phenyl alpha-L-arabinofuranoside + H2O => L-arabinose + phenol [Uesaka 1978]

Protein in Botrytis cinerea: studied in [Uesaka 1978, Komae 1982]
Substrates and products in Botrytis cinerea: phenyl alpha-L-arabinofuranoside + H2O => L-arabinose + phenol [Uesaka 1978]

Protein in Sclerotinia sclerotiorum: studied in [Uesaka 1978, Gilead 1995, Le Clinche 1997]
Substrates and products in Sclerotinia sclerotiorum: phenyl alpha-L-arabinofuranoside + H2O => L-arabinose + phenol [Uesaka 1978, Gilead 1995, Le Clinche 1997]

Protein in Kitasatospora aureofaciens / Streptomyces flaveolus / Streptomyces lavendulae: studied in [Kaji 1981, Komae 1982]
Substrates and products in Kitasatospora aureofaciens / Streptomyces flaveolus / Streptomyces lavendulae: L-arabinan + H2O -> (1,5-alpha-L-arabinose)25 + ? [Kaji 1981, Komae 1982]

Protein in Albifimbria verrucaria / Botrytis fabae / Kitasatospora aureofaciens KA 204 / Streptomyces flaveolus KA1143 / Streptomyces lavendulae KA140: studied in [Komae 1982]
Substrates and products in Albifimbria verrucaria / Botrytis fabae / Kitasatospora aureofaciens KA 204 / Streptomyces flaveolus KA1143 / Streptomyces lavendulae KA140: L-arabinan + H2O -> (1,5-alpha-L-arabinose)25 + ? [Komae 1982]

Protein in Sclerotinia fructigena: studied in [Komae 1982, Greve 1984, Le Clinche 1997]
Substrates and products in Sclerotinia fructigena: phenyl alpha-L-arabinofuranoside + H2O => L-arabinose + phenol [Greve 1984, Le Clinche 1997]

Protein in Streptomyces olivochromogenes IFO3178: IFO3178 [Komae 1982]
Substrates and products in Streptomyces olivochromogenes IFO3178: L-arabinan + H2O -> (1,5-alpha-L-arabinose)25 + ? [Komae 1982]

Protein in Daucus carota: carrot [Hatanaka 1991]
Substrates and products in Daucus carota: L-arabinan + H2O -> (1,5-alpha-L-arabinose)25 + ? [Hatanaka 1991]

Protein in Ruminococcus flavefaciens: studied in [Hespell 1992]
Substrates and products in Ruminococcus flavefaciens: phenyl alpha-L-arabinofuranoside + H2O => L-arabinose + phenol [Hespell 1992]

Protein in Butyrivibrio fibrisolvens NCFB 2249: NCFB 2249 [Schyns 1994]
Substrates and products in Butyrivibrio fibrisolvens NCFB 2249: phenyl alpha-L-arabinofuranoside + H2O => L-arabinose + phenol [Schyns 1994]

Protein in Aspergillus aculeatus / Bacillus sp. (in: Bacteria) 430: studied in [Kaneko 1994]
Substrates and products in Aspergillus aculeatus / Bacillus sp. (in: Bacteria) 430: phenyl alpha-L-arabinofuranoside + H2O => L-arabinose + phenol [Kaneko 1994]

Protein in Streptomyces diastatochromogenes 65: strain 065 [Kaneko 1994]
Substrates and products in Streptomyces diastatochromogenes 65: phenyl alpha-L-arabinofuranoside + H2O => L-arabinose + phenol [Kaneko 1994]

Protein in Breznakibacter xylanolyticus: studied in [Debeche 2000, Matsuo 2000, Lee 2001]
Substrates and products in Breznakibacter xylanolyticus: phenyl alpha-L-arabinofuranoside + H2O => L-arabinose + phenol [Debeche 2000, Matsuo 2000, Lee 2001]

Protein in Bacillus sp. (in: Bacteria) D3: D3 [Matsuo 2000]
Substrates and products in Bacillus sp. (in: Bacteria) D3: phenyl alpha-L-arabinofuranoside + H2O => L-arabinose + phenol [Matsuo 2000]

Protein in Streptomyces chattanoogensis: studied in [Tsujibo 2002]
Substrates and products in Streptomyces chattanoogensis: phenyl alpha-L-arabinofuranoside + H2O => L-arabinose + phenol [Tsujibo 2002]

Protein in Agrobacterium tumefaciens / Halalkalibacterium halodurans / Mesorhizobium loti / Sinorhizobium meliloti: studied in [Shallom 2002a]
Substrates and products in Agrobacterium tumefaciens / Halalkalibacterium halodurans / Mesorhizobium loti / Sinorhizobium meliloti: phenyl alpha-L-arabinofuranoside + H2O => L-arabinose + phenol [Shallom 2002a]

Protein in Penicillium sp. AHT-1: studied in [Rahman 2003a]
Substrates and products in Penicillium sp. AHT-1: xylan + H2O -> ? (substrate from oat spelt, xylan degradation in cooperation with xylanase, EC 3.2.1.8, and beta-xylosidase, EC 3.2.1.37) [Rahman 2003a]

Protein in Trichoderma sp. SY: studied in [Jung 2005]
Natural substrates and products in Trichoderma sp. SY: p-nitrophenyl-alpha-L-arabinofuranoside + H2O -> p-nitrophenol + alpha-L-arabinofuranose [Jung 2005]

Protein in Aureobasidium pullulans NRRL Y-12974: studied in [Makkonen 2005]
Substrates and products in Aureobasidium pullulans NRRL Y-12974: p-nitrophenyl-alpha-L-arabinofuranoside + H2O -> p-nitrophenol + alpha-L-arabinofuranose [Makkonen 2005]

Protein in Aspergillus niger ATCC 120120: D6QST5 [Alias 2011]
Substrates and products in Aspergillus niger ATCC 120120: 4-nitrophenyl alpha-L-arabinofuranoside + H2O -> 4-nitrophenol + alpha-L-arabinofuranose [Alias 2011]

Protein in Talaromyces purpureogenus ATCC MYA-38: abf3 (C3W4Y2) (soft rot fungus) [Ravanal 2010]
Substrates and products in Talaromyces purpureogenus ATCC MYA-38: the enzyme does not hydrolyze arabinooligosaccharides, 4-nitrophenyl alpha-L-arabinopyranoside, o-nitrophenyl beta-D-xylopyranoside, 4-nitrophenyl beta-D-glucopyranoside, 4-nitrophenyl beta-D-mannopyranoside, 4-nitrophenyl alpha-D-glucopyranoside, 4-nitrophenyl beta-D-fucopyranoside, 4-nitrophenyl alpha-D-galactopyranoside, and 4-nitrophenyl beta-D-galactopyranoside (less than 2% activity with each substrate) [Ravanal 2010]

Substrates and products in Paenibacillus woosongensis DSM 16971: 4-nitrophenyl alpha-L-arabinofuranoside + H2O -> 4-nitrophenol + alpha-L-arabinofuranose [Kim 2010]; XylC does use 4-nitrophenyl beta-xylopyranoside as substrate with about 2fold higher specific activity than 4-nitrophenyl alpha-L-arabinofuranoside. The relative enzyme activity is approximately 52% for 4-nitrophenyl beta-xylopyranoside and 76% for 4-nitrophenyl alpha-L-arabinofuranoside at pH 8.0. The enzyme shows very low activity against 4-nitrophenyl alpha-L-arabinopyranoside and 4-nitrophenyl beta-D-galactopyranoside [Kim 2010]

Protein in Bacillus subtilis 168: abfA (P94531) (gene BSU28720) [Hoffmam 2013]
Substrates and products in Bacillus subtilis 168: the enzyme preferentially cleaves debranched or linear arabinan and is an exo-acting enzyme producing arabinose from arabinoheptaose [Hoffmam 2013]

Protein in Halothermothrix orenii DSM 9562: Hore_20580 (B8CZV1) [Hassan 2015]
Substrates and products in Halothermothrix orenii DSM 9562: 4-nitrophenyl alpha-L-arabinofuranoside + H2O -> 4-nitrophenol + alpha-L-arabinofuranose [Hassan 2015]

Protein in Acetivibrio thermocellus DSM 1237: Cthe_1271 (A3DEX4) [Goyal 2016]
Substrates and products in Acetivibrio thermocellus DSM 1237: 4-nitrophenyl alpha-L-arabinofuranoside + H2O -> 4-nitrophenol + alpha-L-arabinofuranose [Goyal 2016]

Protein in Geobacillus vulcani GS90: studied in [Suermeli 2019]
Substrates and products in Geobacillus vulcani GS90: 4-nitrophenyl alpha-L-arabinofuranoside + H2O -> 4-nitrophenol + alpha-L-arabinofuranose [Suermeli 2019]

Protein in Aspergillus luchuensis IFO 4308: studied in [Miyanaga 2004a, Miyanaga 2004b]

Protein in Aspergillus oryzae HL15: HL15 [Numan 2006]

Protein in Bacillus pumilus PS213: PS213 [Numan 2006]

Protein in Brevibacillus brevis K-110 / Streptomyces thermoviolaceus OP-520: studied in [Numan 2006]

Protein in Rhizomucor pusillus HHT1: HHT1 [Numan 2006]

Protein in Thermoanaerobacter ethanolicus JW 200: strain JW200 [Numan 2006]

Protein in Saccharolobus solfataricus P2: studied in [Morana 2007]

Protein in Paenibacillus curdlanolyticus B-6: studied in [Teeravivattanakit 2016]

Protein in Paenibacillus curdlanolyticus B-60: A0A0A0R2Z1 [Wongratpanya 2015]

Protein in Penicillium janczewskii CRM 1348: studied in [Fanchini Terrasan 2016]

Protein in Ruminococcus albus 7: studied in [Yang 2016]

Protein in Cellulosimicrobium cellulans 21: studied in [Yuan 2016]

Protein in Ruminiclostridium josui JCM 1788: studied in [Wang 2018b]

References:
[Uesaka 1978] Uesaka, E.; Sato, M.; Raiju, M.; Kaji, A. alpha-L-Arabinofuranosidase from Rhodotorula flava (1978), J. Bacteriol., 133, 1073-1077.
[Kaji 1981] Kaji, A.; Sato, M.; Tsutsui, Y. An alpha-L-arabinofuranosidase produced by wild-type Streptomyces sp. No. 17-1 (1981), Agric. Biol. Chem., 45, 925-931.
[Komae 1982] Komae, K.; Kaji, A.; Sato, M. An alpha-L-arabinofuranosidase from Streptomyces purpurascens IFO 3389 (1982), Agric. Biol. Chem., 46, 1899-1905.
[Greve 1984] Greve, L.C.; Labavitch, J.M.; Hungate, R.E. alpha-L-Arabinofuranosidase from Ruminococcus albus 8: purification and possible role in hydrolysis of alfalfa cell wall (1984), Appl. Environ. Microbiol., 47, 1135-1140.
[Hatanaka 1991] Hatanaka, H.; Imaoka, H.; Tajima, S.; Kasai, T. Purification and properties of an alpha-L-arabinofuranosidase from cotyledons of soybean seedlings (1991), Agric. Biol. Chem., 55, 2599-2605.
[Hespell 1992] Hespell, R.B.; O'Bryan, P. Purification and characterization of an alpha-L-arabinofuranosidase from Butyrivibrio fibrisolvens GS113 (1992), Appl. Environ. Microbiol., 58, 1082-1088.
[Schyns 1994] Schyns, P.J.Y.M.J.; de Frankrijker, J.; Zehnder, A.J.B.; Stams, A.J.M. Production, purification and characterization of an alpha-L-arabinofuranosidase from Bacteroides xylanolyticus X5-1 (1994), Appl. Microbiol. Biotechnol., 42, 548-554.
[Kaneko 1994] Kaneko, S.; Sano, M.; Kusakabe, I. Purification and some properties of alpha-L-arabinofuranosidase from Bacillus subtilis 3-6 (1994), Appl. Environ. Microbiol., 60, 3425-3428.
[Gilead 1995] Gilead, S.; Shoham, Y. Purification and characterization of alpha-L-arabinofuranosidase from Bacillus stearothermophilus T-6 (1995), Appl. Environ. Microbiol., 61, 170-174.
[Le Clinche 1997] Le Clinche, F.; Pinaga, F.; Ramon, D.; Valles, S. alpha-L-arabinofuranosidases from Aspergillus terreus with potential application in enology: Induction, purification, and characterization (1997), J. Agric. Food Chem., 45, 2379-2383.
[Debeche 2000] Debeche, T.; Cummings, N.; Connerton, I.; Debeire, P.; O'Donohue, M.J. Genetic and biochemical characterization of a highly thermostable alpha-L-arabinofuranosidase from Thermobacillus xylanilyticus (2000), Appl. Environ. Microbiol., 66, 1734-1736.
[Matsuo 2000] Matsuo, N.; Kaneko, S.; Kuno, A.; Kobayashi, H.; Kusakabe, I. Purification, characterization and gene cloning of two alpha-L-arabinofuranosidases from Streptomyces chartreusis GS901 (2000), Biochem. J., 346, 9-15.
[Lee 2001] Lee, R.C.; Burton, R.A.; Hrmova, M.; Fincher, G.B. Barley arabinoxylan arabinofuranohydrolases: Purification, characterization and determination of primary structures from cDNA clones (2001), Biochem. J., 356, 181-189.
[Tsujibo 2002] Tsujibo, H.; Takada, C.; Wakamatsu, Y.; Kosaka, M.; Tsuji, A.; Miyamoto, K.; Inamori, Y. Cloning and expression of an alpha-L-arabinofuranosidase gene (stxIV) from Streptomyces thermoviolaceus OPC-520 (2002), Biosci. Biotechnol. Biochem., 66, 434-438.
[Shallom 2002a] Shallom, D.; Belakhov, V.; Solomon, D.; Gilead-Gropper, S.; Baasov, T.; Shoham, G.; Shoham, Y. The identification of the acid-base catalyst of alpha-arabinofuranosidase from Geobacillus stearothermophilus T-6, a family 51 glycoside hydrolase (2002), FEBS Lett., 514, 163-167.
[Miyanaga 2004a] Miyanaga, A.; Koseki, T.; Matsuzawa, H.; Wakagi, T.; Shoun, H; Fushinobu, S. Expression, purification, crystallization, and preliminary X-ray analysis of alpha-L-arabinofuranosidase B from Aspergillus kawachii (2004), Acta Crystallogr. Sect. D, 60, 1286-1288.
[Rahman 2003a] Rahman, A.K.M.S.; Sugitani, N.; Hatsu, M.; Takamizawa, K. A role of xylanase, alpha-L-arabinofuranosidase, and xylosidase in xylan degradation (2003), Can. J. Microbiol., 49, 58-64.
[Jung 2005] Jung, B.R.; Kim, B.G.; Lee, Y.J.; Ahn, J. Purification and characterization of alpha-L-arabinosidase from Trichoderma sp. SY (2005), Agric. Chem. Biotechnol., 48, 7-10.
[Makkonen 2005] Makkonen, H.P.; Nakas, J.P. Use of xylanase and arabinofuranosidase for arabinose removal from unbleached kraft pulp (2005), Biotechnol. Lett., 27, 1675-1679.
[Miyanaga 2004b] Miyanaga, A.; Koseki, T.; Matsuzawa, H.; Wakagi, T.; Shoun, H.; Fushinobu, S. Crystal structure of a family 54 alpha-L-arabinofuranosidase reveals a novel carbohydrate-binding module that can bind arabinose (2004), J. Biol. Chem., 279, 44907-44914.
[Numan 2006] Numan, M.T.; Bhosle, N.B. alpha-L-Arabinofuranosidases: the potential applications in biotechnology (2006), J. Ind. Microbiol. Biotechnol., 33, 247-260.
[Morana 2007] Morana, A.; Paris, O.; Maurelli, L.; Rossi, M.; Cannio, R. Gene cloning and expression in Escherichia coli of a bi-functional beta-D-xylosidase/alpha-L-arabinosidase from Sulfolobus solfataricus involved in xylan degradation (2007), Extremophiles, 11, 123-132.
[Alias 2011] Alias, N.; Mahadi, N.; Murad, A.; Bakar, F.; Rabu, A.; Illias, R. Expression optimisation of recombinant alpha-L-arabinofuranosidase from Aspergillus niger ATCC 120120 in Pichia pastoris and its biochemical characterization (2011), Afr. J. Biotechnol., 10, 6700-6710.
[Ravanal 2010] Ravanal, M.C.; Callegari, E.; Eyzaguirre, J. Novel bifunctional alpha-L-arabinofuranosidase/xylobiohydrolase (ABF3) from Penicillium purpurogenum (2010), Appl. Environ. Microbiol., 76, 5247-5253.
[Kim 2010] Kim, Y.A.; Yoon, K.H. Characterization of a Paenibacillus woosongensis beta-xylosidase/alpha-arabinofuranosidase produced by recombinant Escherichia coli (2010), J. Microbiol. Biotechnol., 20, 1711-1716.
[Siguier 2014] Siguier, B.; Haon, M.; Nahoum, V.; Marcellin, M.; Burlet-Schiltz, O.; Coutinho, P.M.; Henrissat, B.; Mourey, L.; ODonohue, M.J.; Berrin, J.G.; Tranier, S.; Dumon, C. First structural insights into alpha-L-arabinofuranosidases from the two GH62 glycoside hydrolase subfamilies (2014), J. Biol. Chem., 289, 5261-5273.
[Hoffmam 2013] Hoffmam, Z.B.; Oliveira, L.C.; Cota, J.; Alvarez, T.M.; Diogo, J.A.; Neto, M.; Citadini, A.P.; Leite, V.B.; Squina, F.M.; Murakami, M.T.; Ruller, R. Characterization of a hexameric exo-acting GH51 alpha-L-arabinofuranosidase from the mesophilic Bacillus subtilis (2013), Mol. Biotechnol., 55, 260-267.
[Yan 2012] Yan, Q.; Tang, L.; Yang, S.; Zhou, P.; Zhang, S.; Jiang, Z. Purification and characterization of a novel thermostable alpha-L-arabinofuranosidase (alpha-L-AFase) from Chaetomium sp. (2012), Process Biochem., 47, 472-478.
[Hassan 2015] Hassan, N.; Kori, L.D.; Gandini, R.; Patel, B.K.; Divne, C.; Tan, T.C. High-resolution crystal structure of a polyextreme GH43 glycosidase from Halothermothrix orenii with alpha-L-arabinofuranosidase activity (2015), Acta Crystallogr. Sect. F, 71, 338-345.
[Teeravivattanakit 2016] Teeravivattanakit, T.; Baramee, S.; Phitsuwan, P.; Waeonukul, R.; Pason, P.; Tachaapaikoon, C.; Sakka, K.; Ratanakhanokchai, K. A Novel trifunctional xylanolytic enzyme Axy43A from Paenibacillus curdlanolyticus B-6 exhibiting endo-xylanase, beta-D-xylosidase, and arabinoxylan arabinofuranohydrolase activities (2016), Appl. Environ. Microbiol., 82, 6942-6951.
[Valls 2016] Valls, A.; Diaz, P.; Pastor, F.I.; Valenzuela, S.V. A newly discovered arabinoxylan-specific arabinofuranohydrolase. Synergistic action with xylanases from different glycosyl hydrolase families (2016), Appl. Microbiol. Biotechnol., 100, 1743-1751.
[Wongratpanya 2015] Wongratpanya, K.; Imjongjairak, S.; Waeonukul, R.; Sornyotha, S.; Phitsuwan, P.; Pason, P.; Nimchua, T.; Tachaapaikoon, C.; Ratanakhanokchai, K. Multifunctional properties of glycoside hydrolase family 43 from Paenibacillus curdlanolyticus strain B-6 including exo-beta-xylosidase, endo-xylanase, and alpha-L-arabinofuranosidase activities (2015), BioResources, 10, 2492-2505.
[Xie 2016] Xie, J.; Zhao, D.; Zhao, L.; Pei, J.; Xiao, W.; Ding, G.; Wang, Z.; Xu, J. Characterization of a novel arabinose-tolerant alpha-L-arabinofuranosidase with high ginsenoside Rc to ginsenoside Rd bioconversion productivity (2016), J. Appl. Microbiol., 120, 647-660.
[Fanchini Terrasan 2016] Fanchini Terrasan, C.; Trobo-Maseda, L.; Moreno-Perez, S.; Carmona, E.; Pessela, B.; Guisan, J. Co-immobilization and stabilization of xylanase, beta-xylosidase and alpha-L--arabinofuranosidase from Penicillium janczewskii for arabinoxylan hydrolysis (2016), Process Biochem., 51, 614-623.
[Goyal 2016] Goyal, A.; Ahmed, S.; Sharma, K.; Gupta, V.; Bule, P.; Alves, V.D.; Fontes, C.M.; Najmudin, S. Molecular determinants of substrate specificity revealed by the structure of Clostridium thermocellum arabinofuranosidase 43A from glycosyl hydrolase family 43 subfamily 16 (2016), Acta crystallogr. Sect. D, 72, 1281-1289 .
[Yang 2016] Yang, Y.; Sun, J.; Wu, J.; Zhang, L.; Du, L.; Matsukawa, S.; Xie, J.; Wei, D. Characterization of a novel alpha-L-arabinofuranosidase from Ruminococcus albus 7 and rational design for its thermostability (2016), J. Agric. Food Chem., 64, 7546-7554 .
[Yuan 2016] Yuan, Y.; Hu, Y.; Zhang, H.; Leng, J.; Li, F.; Zhao, X.; Gao, J.; Zhou, Y. Characterization of a recombinant multifunctional glycoside hydrolase family 3 beta-xylosidase/alpha-L-arabinofuranosidase/beta-glucosidase from Cellulosimicrobium cellulans sp. 21 (2016), J. Mol. Catal. B, 131, 65-72 .
[Choi 2018] Choi, J.H.; Shin, K.C.; Oh, D.K. An L213A variant of beta-glycosidase from Sulfolobus solfataricus with increased alpha-L-arabinofuranosidase activity converts ginsenoside Rc to compound K (2018), PLoS ONE, 13, e0191018 .
[Suermeli 2019] Suermeli, Y.; Ilgue, H.; Sanli-Mohamed, G. Improved activity of alpha-L-arabinofuranosidase from Geobacillus vulcani GS90 by directed evolution Investigation on thermal and alkaline stability (2019), Biotechnol. Appl. Biochem., 66, 101-107 .
[Maruta 2017] Maruta, A.; Yamane, M.; Matsubara, M.; Suzuki, S.; Nakazawa, M.; Ueda, M.; Sakamoto, T. A novel alpha-galactosidase from Fusarium oxysporum and its application in determining the structure of the gum arabic side chain (2017), Enzyme Microb. Technol., 103, 25-33 .
[Wang 2018b] Wang, Y.; Sakka, M.; Yagi, H.; Kaneko, S.; Katsuzaki, H.; Kunitake, E.; Kimura, T.; Sakka, K. Ruminiclostridium josui Abf62A-Axe6A A tri-functional xylanolytic enzyme exhibiting alpha-l-arabinofuranosidase, endoxylanase, and acetylxylan esterase activities (2018), Enzyme Microb. Technol., 117, 1-8 .
[Matsunaga 2015] Matsunaga, E.; Higuchi, Y.; Mori, K.; Yairo, N.; Oka, T.; Shinozuka, S.; Tashiro, K.; Izumi, M.; Kuhara, S.; Takegawa, K. Identification and characterization of a novel galactofuranose-specific beta-D-galactofuranosidase from Streptomyces species (2015), PLoS ONE, 10, e0137230 .